7-Methyl-3-oxooctanoyl-CoA
KEGG compound C03685

[Properties]
- Formula: C30H50N7O18P3S
- Exact mass: 921.2146
- Mol weight: 921.7404

[Classification]
- Lipids > FA  Fatty acyls > FA07 Fatty esters > FA0705 Fatty acyl CoAs

[Cross-references]
- PubChem: 6460
- ChEBI: 15506
- LIPIDMAPS: LMFA07050277
- NIKKAJI: J2.744.797J
